An enzyme

[Reaction]
* octane + 2 reduced rubredoxin + O2 + 2 H+ = 1-octanol + 2 oxidized rubredoxin + H2O

[Reactions in KEGG]
* Fatty acid + Oxygen + 2 Reduced rubredoxin + 2 H+ <=> omega-Hydroxy fatty acid + 2 Oxidized rubredoxin + H2O (R01347)
* Alkane + 2 Reduced rubredoxin + Oxygen + 2 H+ <=> 2 Oxidized rubredoxin + Primary alcohol + H2O (R02281)
* Cyclohexane + Oxygen + NADH + H+ <=> Cyclohexanol + NAD+ + H2O (R06945)
* Octane + 2 Reduced rubredoxin + Oxygen + 2 H+ <=> 1-Octanol + 2 Oxidized rubredoxin + H2O (R02879)

[Substrates]
* octane; reduced rubredoxin; O2; H+

[Products]
* 1-octanol; oxidized rubredoxin; H2O

[Pathways]
* Fatty acid degradation (map00071)
* Caprolactam degradation (map00930)

This enzyme is alkane 1-monooxygenase.
EC 1.14.15.3
Class: Oxidoreductases > Acting on paired donors, with incorporation or reduction of molecular oxygen > With reduced iron-sulfur protein as one donor, and incorporation of one atom of oxygen into the other donor
Systematic name: alkane,reduced-rubredoxin:oxygen 1-oxidoreductase
Also called: alkane 1-hydroxylase; omega-hydroxylase; fatty acid omega-hydroxylase; alkane monooxygenase; 1-hydroxylase; alkane hydroxylase

[Comment]
* Some enzymes in this group are heme-thiolate proteins (P-450). Also hydroxylates fatty acids in the omega-position.

[Orthologs]
* alkane 1-monooxygenase (alkB1_2, alkM, K00496)

[History]
* EC 1.14.15.3 created 1972

[References]
* Cardini G and Jurtshuk P. The enzymatic hydroxylation of n-octane by Corynebacterium sp. strain 7E1C. J Biol Chem 245:2789-96 (1970) PMID:4317878
* McKenna EJ and Coon MJ. Enzymatic omega-oxidation. IV. Purification and properties of the omega-hydroxylase of Pseudomonas oleovorans. J Biol Chem 245:3882-9 (1970) PMID:4395379
* Peterson JA et al. Enzymatic omega-oxidation. II. Function of rubredoxin as the electron carrier in omega-hydroxylation. J Biol Chem 242:4334-40 (1967) PMID:4294330
